Regulon: PsrA regulon
Organism: Burkholderia cepacia AMMD
Source: RegPrecise 3
Regulator type: Transcription factor
Regulation mode: repressor
Size: 7 genes in 2 operons
Method: comparative genomics reconstruction; positions are relative to the first gene's start codon
Biological process: Fatty acid degradation
Effector: Oleate
Regulator family: TetR
Regulator locus tag: Bamb_1417
Regulog: PsrA - Burkholderia

Regulated operons:
Operon fabH-fabD-fabG-acpP-fabF
  Site: GATCAAACGGGGTTATGATG at -178 (score 5.3)
  fabH (Bamb_0997): 3-oxoacyl-[acyl-carrier-protein] synthase, KASIII (EC 2.3.1.41)
  fabD (Bamb_0998): Malonyl CoA-acyl carrier protein transacylase (EC 2.3.1.39)
  fabG (Bamb_0999): 3-oxoacyl-[acyl-carrier protein] reductase (EC 1.1.1.100)
  acpP (Bamb_1000): Acyl carrier protein
  fabF (Bamb_1001): 3-oxoacyl-[acyl-carrier-protein] synthase, KASII (EC 2.3.1.41)
Operon psrA-fadD
  Site: ATAAAAACGGCTGTTTGAAT at -74 (score 5.6)
  psrA (Bamb_1417): Transcriptional regulator for fatty acid degradation PsrA, TetR family
  fadD (Bamb_1416): Long-chain-fatty-acid--CoA ligase (EC 6.2.1.3)
